Reactions and enzymes of one metabolic pathway
- mycoketide-CoA synthase (EC 2.3.1.295): medium-chain fatty acyl-CoA + malonyl-CoA + (S)-methylmalonyl-CoA + NADPH + H+ = mycoketide-CoA + coenzyme A + CO2 + NADP+ + H2O
   note: natural substrates, generic
   ids: MetaCyc RXN-17308
-  (EC 2.4.1.M6): mycoketide phosphate + GDP-alpha-D-mannose = beta-D-mannosyl phosphomycoketide + GDP
   note: natural substrates
   ids: MetaCyc RXN-17311
-  (EC 3.1.2.M2): mycoketide-CoA + H2O = mycoketide + coenzyme A
   note: natural substrates
   ids: MetaCyc RXN-17309
-  (EC 2.7.1.M2): mycoketide + ATP = mycoketide phosphate + ADP + H+
   note: natural substrates
   ids: MetaCyc RXN-17310
Gene names in square brackets are Swiss-Prot proteins with that EC number.

Pathway: beta-D-mannosyl phosphomycoketide biosynthesis (MetaCyc pathway; reactions matched in BKMS-react)